EC 2.4.2.50: cyanidin 3-O-galactoside 2''-O-xylosyltransferase (BRENDA)
Reaction: UDP-alpha-D-xylose + cyanidin 3-O-beta-D-galactoside = UDP + cyanidin 3-O-(beta-D-xylosyl-(1->2)-beta-D-galactoside)
Class: Transferases > Glycosyltransferases > Pentosyltransferases
Synonyms: CGXT, UDP-xylose: cyanidin 3-galactoside xylosyltransferase
MetaCyc pathways: acylated cyanidin galactoside biosynthesis

Rose, A.; Glassgen, W.E.; Hopp, W.; Seitz, H.U. Purification and characterization of glycosyltransferases involved in anthocyanin biosynthesis in cell-suspension cultures of Daucus carota L. (1996), Planta, 198, 397-403.
Organisms: Daucus carota
Protein: Afghan cultivar carrot; Afghan cultivar
Natural substrates and products: UDP-alpha-D-xylose + cyanidin 3-O-beta-D-galactoside -> UDP + cyanidin 3-O-(beta-D-xylosyl-(1->2)-beta-D-galactoside)
Metals and ions: divalent cations have no influence on the enzyme activity
KM: 0.1 mM for cyanidin 3-O-beta-D-galactoside (pH 7.5, 32°C, crude enzyme); 0.2 mM for UDP-alpha-D-xylose (pH 7.5, 32°C, crude enzyme)
Localisation: soluble
Source tissue: cell suspension culture
pH optimum: 6.9
Temperature optimum: 32 °C
Purification: partially, by ammonium sulfate fractionation and ultracentrifugation, the enzyme is then separated from the UDP-galactose:cyanidin galactosyltransferase, CGT, by anion exchange and affinity chromatography. CGXT activity is lost after another step of gel filtration
Names used: CGXT; UDP-xylose: cyanidin 3-galactoside xylosyltransferase